Igf1r
Organism: Mus musculus
Protein name: Insulin-like growth factor 1 receptor

Receptors in cell-cell communication lists:
- Cdh1 (Cadherin-1): listed by Baccin 2020; most lists have ligand and receptor the other way round; membrane ligand; curators' verdict: not expressed